STC2 (stanniocalcin 2)
Signalling relations curated in SPIKE. Organism: Homo sapiens.

- Interacts with: EIF2B3 (IP) [PMID 16169070]; AIFM1 (IP) [PMID 16169070, 16713569]; PEBP1 (IP) [PMID 16169070]; ADAM11 (IP) [PMID 16169070]; PPP1R8 (IP) [PMID 16169070]; SESTD1 (Y2H) [PMID 16169070]; POLR3F (IP) [PMID 16169070]; POLR2C (IP) [PMID 16169070]; ARRB2 (IP) [PMID 16169070]; PTN (IP) [PMID 16169070, 16713569]; CARHSP1 (IP) [PMID 16169070]